D-alanine degradation in Salmonella paratyphi A (strain AKU_12601)

Class: Amino-acid degradation

Sub-pathway: NH(3) and pyruvate from D-alanine
Step 1 of 1: D-amino acid dehydrogenase, gene dadA (SSPA0999), UniProt B5BI50, EC 1.4.99.-
  a D-alpha-amino acid + A + H2O = a 2-oxocarboxylate + AH2 + NH4(+) [RHEA:18125]
  Cofactors: FAD
  Function: Oxidative deamination of D-amino acids.
